EC 4.2.3.36: terpentetriene synthase (BRENDA)
MetaCyc pathways: terpentecin biosynthesis

Protein in Kitasatospora griseola: studied in [Dairi 2001, Hamano 2002, Eguchi 2003]; cyc2 (Q9AJE3) [Nakano 2010]
Natural substrates and products in Kitasatospora griseola: CYC2 is not a cyclase, it shows broad substrate specificity. All of the three bicyclic diterpenes labdane, halimane, and clerodane, occuring in nature, are accepted as substrates of the CYC2, reactivity in a coupled assay with ent-CDP synthase, EC 5.5.1.13, overview [Nakano 2010]; terpentedienyl diphosphate -> terpentetriene + diphosphate [Nakano 2010]
Substrates and products in Kitasatospora griseola: terpentedienyl diphosphate -> terpentetriene + diphosphate [Dairi 2001, Hamano 2002, Eguchi 2003]; terpentedienyl diphosphate -> terpentetriene + diphosphate (generation of terpentetriene from through a diphosphate-removal reaction) [Nakano 2010]
Metals and ions in Kitasatospora griseola: Co2+ (1 mM, 3% of the activity with Mg2+, substrate: terpentedienyl diphosphate) [Hamano 2002]; Fe2+ (1 mM, 5% of the activity with Mg2+, substrate: terpentedienyl diphosphate) [Hamano 2002]; Mg2+ (required, substrate: terpentedienyl diphosphate) [Hamano 2002]; Mn2+ (1 mM, 37% of the activity with Mg2+, substrate: terpentedienyl diphosphate) [Hamano 2002]; Mg2+ (presence is essential for enzymic activity) [Nakano 2010]; Mg2+ (the divalent metal ion is essential for the enzyme activities of all diterpene cyclases including the dephosphorylating CYC2 enzyme. Therefore, the CYC2 catalyzes Type A-like reaction, that is, the diphosphate-removal reaction followed by the formation of allylic carbocation) [Nakano 2010]
Activators (+) in Kitasatospora griseola: 20% glycerol, 5 mM 2-mercaptoethanol, and 0.1% Tween 80 are required for the full activity of the Cy2c2 [Hamano 2002]
KM in Kitasatospora griseola: 0.0076 mM for terpentedienyl diphosphate [Hamano 2002]
Function in Kitasatospora griseola: the CYC2 enzyme involves a DDXXD motif in the sequence that is characteristic to type-A cyclase and responsible for the diphosphate-removal reaction through Mg2+ chelation [Nakano 2010]
Subunits in Kitasatospora griseola: dimer (2 * 37000, calculated from sequence) [Hamano 2002]
Molecular weight in Kitasatospora griseola: 37000 Da (2 * 37000, calculated from sequence) [Hamano 2002]; 70000 Da (gel filtration) [Hamano 2002]
pH optimum in Kitasatospora griseola: 6.8 (Tris-HCl buffer, substrate: terpentedienyl diphosphate) [Hamano 2002]; 6.8 [Nakano 2010]; 7.5 (assay at) [Nakano 2010]
pH range in Kitasatospora griseola: 6.8-7.5 [Hamano 2002, Nakano 2010]
Temperature optimum in Kitasatospora griseola: 50 °C (0.05 M Tris-HCl buffer) [Hamano 2002]; 30 °C (assay at) [Nakano 2010]; 50 °C [Nakano 2010]
Thermal stability in Kitasatospora griseola: 30 °C (stable after incubation at 30°C in 0.05 M Tris-HCl buffer (pH 6.8) for 1 h) [Hamano 2002]
Cloning in Kitasatospora griseola: heterologous expression of the cyclase genes in Streptomyces lividans and Escherichia coli [Dairi 2001]
Application in Kitasatospora griseola: synthesis (CYC2 is a promising tool for introducing a buta-1,3-diene moiety into molecules by the enzymatic reactions) [Nakano 2010]
Names used in Kitasatospora griseola: Cyc2 [Hamano 2002, Nakano 2010]; diterpene cyclase-2 [Nakano 2010]

Protein in Kitasatospora griseola MF730-N6: studied in [Dairi 2001]
Substrates and products in Kitasatospora griseola MF730-N6: terpentedienyl diphosphate -> terpentetriene + diphosphate [Dairi 2001]

References:
[Dairi 2001] Dairi, T.; Hamano, Y.; Kuzuyama, T.; Itoh, N.; Furihata, K.; Seto, H. Eubacterial diterpene cyclase genes essential for production of the isoprenoid antibiotic terpentecin (2001), J. Bacteriol., 183, 6085-6094.
[Hamano 2002] Hamano, Y.; Kuzuyama, T.; Itoh, N.; Furihata, K.; Seto, H.; Dairi, T. Functional analysis of eubacterial diterpene cyclases responsible for biosynthesis of a diterpene antibiotic, terpentecin (2002), J. Biol. Chem., 277, 37098-37104.
[Eguchi 2003] Eguchi, T.; Dekishima, Y.; Hamano, Y.; Dairi, T.; Seto, H.; Kakinuma, K. A new approach for the investigation of isoprenoid biosynthesis featuring pathway switching, deuterium hyperlabeling, and 1H NMR spectroscopy. The reaction mechanism of a novel streptomyces diterpene cyclase (2003), J. Org. Chem., 68, 5433-5438.
[Nakano 2010] Nakano, C.; Hoshino, T.; Sato, T.; Toyomasu, T.; Dairi, T.; Sassa, T. Substrate specificity of the CYC2 enzyme from Kitasatospora griseola: production of sclarene, biformene and novel bicyclic diterpenes by the enzymatic reactions of labdane- and halimane-type diterpene diphosphates (2010), Tetrahedron Lett., 51, 125-128.